Jarid2: innate immunity interactions
Curated in InnateDB. Organism: Mus musculus.

Jarid2 interacts with Tal1 (physical association; Jarid2 dna). chromatin immunoprecipitation assay, hematopoietic progenitor cell, hematopoietic cell line, PMID 19346495